Relations of Homo sapiens NET1 in PhosphoSitePlus, through Pathway Commons

NET1 has its phosphorylation controlled by PRKAA1 [PMID 18669648, 19690332, 21659604, 21712546, 21983960, 23186163 and 2 more].